Reaction: Taurodeoxycholic acid 3-sulfate + adenosine 3',5'-bisphosphate = 3'-phosphoadenylyl sulfate + H(+) + taurodeoxycholate
Mass and charge balanced.

The same reaction in each source database:
- BiGG: H+ + Adenosine 3',5'-bisphosphate + Taurodeoxycholic acid 3-sulfate = 3'-Phosphoadenylyl sulfate + Taurodeoxycholate

Names: Taurodeoxycholic acid sulfotransferase

Source identifiers: BiGG TDCASULT
MetaNetX MNXR162923
